# SLC5A7
Organism: Homo sapiens
Identifier: Q9GZV3
Protein name: High affinity choline transporter 1

Regulation collected from pathway and interaction resources:
PAWR (PRKC apoptosis WT1 regulator protein) inhibits SLC5A7 [HPRD, Wang; PMID 15090548]
Small molecules without a cited paper, each acts on SLC5A7: 448537, 5978 [CancerDrugsDB]

Intercellular roles and location: cell surface, cell surface ligand, extracellular, intracellular, receptor, transmembrane, transporter